(-)-minovincinine (cpd38523) in ModelSEED biochemistry

formula C21H27N2O3, charge 1; SMILES COC(=O)C1=C2Nc3ccccc3[C@@]23CC[NH+]2CCC[C@@]([C@@H](C)O)(C1)[C@H]23; InChIKey BKMGDPNQILJWLI-VLCNGCBASA-O

Synonyms: (20R)-20-hydroxy-3-(methoxycarbonyl)-5alpha,12beta,19alpha-2,3-didehydroaspidospermidin-9-ium

ChEBI 144373

Formed in:
- O2 + (-)-vincadifformine + reduced [NADPH--hemoprotein reductase] <=> H2O + H+ + (-)-minovincinine + oxidized [NADPH--hemoprotein reductase] (rxn54978)
Consumed in:
- Acetyl-CoA + (-)-minovincinine <=> CoA + (-)-echitovenine (rxn54984)